cg0565 regulon
Corynebacterium glutamicum ATCC 13032, CoryneRegNet 7

Repressed targets (3):
Operon starting at cg0566
  - gabT (cg0566): predicted
  - gabD2 (cg0567): predicted
- cg0568: predicted
